Reaction: H2O + Acceptor + 1,9-Diaminononane <-> NH3 + Reduced acceptor + 9-Aminononanal (SABIO-RK)

Paracoccus denitrificans: methylamine dehydrogenase (amicyanin) (EC 1.4.9.1).
  1,9-Diaminononane + Acceptor + H2O => NH3 + Reduced acceptor + 9-Aminononanal; rate law Michaelis-Menten; recombinant; pH 7.5, 30 °C; concentration(Acceptor) 0.0048 M, concentration(Acceptor) 0.00017 M, kcat 17 ± 1 s^-1, concentration(unknown compound) 1.6e-08 M, Km(1,9-Diaminononane) 0.00083 ± 9.6e-05 M